Erg (ETS transcription factor)
Mus musculus, PhosphoSitePlus regulatory sites

Protein type: DNA-binding; Oncoprotein; Transcription factor
UniProt: P81270

Modified sites with a known effect (2):
- S103 phosphorylation: KGGKMVGsPDTVGMS | function: methylation | process: carcinogenesis, induced; cell motility, induced; cell growth, induced; transcription, induced | note: inhibits H3 methylation | PMID 34314419
- S222 phosphorylation: VDKALQNsPRLMHAR | function: intracellular localization | PMID 34314419
